KTR7 (SGD:S000001347)
Organism: Saccharomyces cerevisiae S288C
Type: Gene Ontology causal activity model

Annotated activities:
- KTR7 has mannosyltransferase activity [PMID 9878809]
- KTR7 acts in protein N-linked glycosylation [PMID 9878809]
- KTR7 acts in fungal-type cell wall organization [PMID 9090056]
Other statements:
- KTR7 (located in Golgi apparatus) [PMID 9878809]